Molecular pathways and genetic clusters associated with pheochromocytoma and paraganglioma
Bilateral pheochromocytoma: case series and review of treatment strategies based on genetic mutations. Kota Katsumi, et al. Transl Androl Urol. 2026 Feb 11;15(2). PMC12968879, F2

Molecular pathways and genetic clusters associated with pheochromocytoma and paraganglioma. This schematic illustrates the key molecular pathways involved in the pathogenesis of PPGL, categorized into three major genetic clusters: (A) cluster 1 (pseudohypoxia pathway), (B) cluster 2 (kinase signaling pathway). The figure was created based on information from BioRender.com [2025]. Source: https://app.biorender.com/biorender-templates. ADP, adenosine diphosphate; ATP, adenosine triphosphate; CoA, coenzyme A; FAD, flavin adenine dinucleotide; FH, fumarate hydratase; IDH, isocitrate dehydrogenase; MDH2, malate dehydrogenase 2; PHD, prolyl hydroxylase domain; PPGL, pheochromocytoma/paraganglioma; VHL, von Hippel-Lindau tumor suppressor

Automatic matches of the figure's words to Homo sapiens gene names (unchecked): MDH2, FH, IDH1, IDH2, VHL, NF1, SLC25A11, EGLN1, EPAS1, DLST, RET, BRAF, HRAS, TMEM127, MYC, MAX
